TNF Receptor Associated Factor 2 (TRAF2) Signaling in Cancer
TNF Receptor Associated Factor 2 (TRAF2) Signaling in Cancer. Daniela Siegmund, et al. Cancers (Basel). 2022 Aug;14(16):4055. PMC9406534, F3

TRAF2 in RIG1 signaling. Binding of dsRNA by RIG1, results in conformational change, K63-ubiquitination, and filament formation. RIG1 filaments in turn instruct filament formation of mitochondria-associated MAVS. The MAVS filaments enable recruitment of TRAF2 and IRF3, but also other TRAF proteins not indicated here. TRAF2 and the other TRAF proteins mediate the recruitment of the IKK complex and TANK-binding kinase 1 (TBK1)/IKKε enabling activation of the classical NFκB pathway and IRF3 by the mechanisms described in detail in the text. Please note, TRAF2 acts independently here from cIAP1 and cIAP2 []. For more details refer to main text.

Candidate Homo sapiens genes, from OCR of the figure and alias matching: MAVS, TRAF2, IRF3, TBK1
Candidate Mus musculus genes, from OCR of the figure and alias matching: Rig1, Rigi, Mavs, Traf2, Irf3, Tbk1
